Pathway: fatty acid biosynthesis
Organism: Desulfatibacillum aliphaticivorans

Class: Lipid metabolism

Member: Acyl carrier protein, gene acpP (Dalk_3308), UniProt B8FJ70
  Location: Cytoplasm
  Function: Carrier of the growing fatty acid chain in fatty acid biosynthesis.
  Evidence for the pathway: by sequence model
